A compound

Properties
* Formula: C2H7O3P
* Exact mass: 110.0133
* Mol weight: 110.0489

Classification
* Pesticides > Pesticides > Fungicides > Organophosphorus fungicides

The compound described above: Fosetyl
KEGG compound C18401

Cross-references
* CAS: 15845-66-6
* PubChem: 124489075
* ChEBI: 40926
* PDB-CCD: ATJ[PDBj]
